MNXR141022: tryptophan 5-monooxygenase

Reaction: (4aS,6R)-4a-hydroxy-L-erythro-5,6,7,8-tetrahydrobiopterin + 5-hydroxy-L-tryptophan = (6R)-5,6,7,8-tetrahydrobiopterin + O2 + L-tryptophan
Mass and charge balanced.
Compounds:
- (4aS,6R)-4a-hydroxy-L-erythro-5,6,7,8-tetrahydrobiopterin (MNXM31340; chebi:15642), C9H15N5O4, charge 0, SMILES C[C@H](O)[C@H](O)[C@H]1CNC2=NC(N)=NC(=O)[C@]2(O)N1
- 5-hydroxy-L-tryptophan (MNXM730546; chebi:58266), C11H12N2O3, charge 0, SMILES [NH3+][C@@H](CC1=CNC2=C1C=C(O)C=C2)C(=O)[O-]
- (6R)-5,6,7,8-tetrahydrobiopterin (MNXM725468; chebi:136570), C9H15N5O3, charge 0, SMILES CC(O)C(O)[C@H]1CNC2=C(N1)C(=O)NC(N)=N2
- O2 (MNXM735438; chebi:15379), O2, charge 0, SMILES O=O
- L-tryptophan (MNXM741553; chebi:57912), C11H12N2O2, charge 0, SMILES [NH3+][C@@H](CC1=CNC2=C1C=CC=C2)C(=O)[O-]
EC numbers: 1.14.16.4 (tryptophan 5-monooxygenase)

The same reaction in each source database:
- MetaCyc TRYPTOPHAN-5-MONOOXYGENASE-RXN: L-tryptophan + 5,6,7,8-tetrahydrobiopterin + dioxygen => 5-hydroxy-L-tryptophan + a 4a-hydroxytetrahydrobiopterin
- ModelSEED rxn27395 (tryptophan 5-monooxygenase; L-tryptophan hydroxylase; L-tryptophan,tetrahydrobiopterin:oxygen oxidoreductase (5-hydroxylating); TRYPTOPHAN-5-MONOOXYGENASE-RXN.c; indoleacetic acid-5-hydroxylase; tryptophan 5-hydroxylase; tryptophan hydroxylase): O2 + L-Tryptophan + TETRA-H-BIOPTERIN = 5-HTP + 4alpha-hydroxy-5,6,7,8-tetrahydrobiopterin
